Oxidative Phosphorylation in Homo sapiens
Subsystem of Cardiac mitochondrion model, a genome-scale metabolic model of Homo sapiens. It holds 3 reactions.
The model file names no subsystems; reactions are grouped by the subsystem or pathway that their identifiers have in BiGG, VMH, KEGG or MetaCyc, so a group may be only a fragment of its pathway.

reaction | equation | compartment | EC | gene rule | PMID
ATPS4m: ATP synthase (four protons for one ATP) | 4 H+ [cytosol] + ADP C10H12N5O10P2 [mitochondrion] + Phosphate [mitochondrion] -> ATP C10H12N5O13P3 [mitochondrion] + 3 H+ [mitochondrion] + H2O [mitochondrion] | several | 3.6.3.14 | - | -
CYOOm3: Cytochrome c oxidase, mitochondrial Complex IV | 4 Ferrocytochrome C [mitochondrion] + 7.92 H+ [mitochondrion] + O2 [mitochondrion] -> 4 H+ [cytosol] + 4 Ferricytochrome c [mitochondrion] + 1.96 H2O [mitochondrion] + 0.02 Superoxide anion [mitochondrion] | several | - | - | -
PPAm: Inorganic diphosphatase | H2O + Diphosphate -> H+ + 2 Phosphate | mitochondrion | 3.6.1.1 | - | -